# PHB2
Organism: Homo sapiens

Complexes listed under this subunit:
PHB2 x6 [PDB; PDB:8j4i]
HT_SC_Cluster41: PHB1, BCAR1, PHB2 [Compleat]
HT_SC_Cluster203: PHB1, PHB2, SPG7, AFG3L2 [Compleat]
prohibitin 2 complex, mitochondrial: HAX1, SLC25A5, PHB1, VDAC2, PHB2 [CORUM; PMID 17008324]
prohibitin complex: PHB1 x6, PHB2 x5 [Compleat, ComplexPortal, PDB, hu.MAP, hu.MAP2, hu.MAP3; PMID 20959514, 18339324, 14755292, 30669391, 15525670; PDB:9o6t, PDB:8rrh, PDB:9o6s]